GMP biosynthesis in Marinobacter nauticus (strain ATCC 700491 / DSM 11845 / VT8) (Marinobacter aquaeolei)

Class: Purine metabolism

Sub-pathway: GMP from XMP (L-Gln route)
Step 1 of 1: GMP synthase [glutamine-hydrolyzing], gene guaA (Maqu_1727), UniProt A1U1E2, EC 6.3.5.2
  XMP + L-glutamine + ATP + H2O = GMP + L-glutamate + AMP + diphosphate + 2 H(+) [RHEA:11680]
  Function: Catalyzes the synthesis of GMP from XMP.
  Evidence for the pathway: by sequence model
